Pathway figure: Computational Systems Analyses to Identify Biomarkers and Mechanistic Link in Psoriasis and Cutaneous Squamous Cell Carcinoma
Paper: A Computational Systems Analyses to Identify Biomarkers and Mechanistic Link in Psoriasis and Cutaneous Squamous Cell Carcinoma. Sidra Adil, et al. Front Immunol. 2021;12:662528. PMC8276676, F4
Possible Homo sapiens genes, matched automatically to the figure's text: IL17RC, C2, TRAF6, TNF

Caption: Model of IL-17 signaling pathway for cSCC. The model is built as network of species (oval) and reactions (circle), which are connected by edges. Species represent biological entities of the pathway, and are color coded. Dark blue color shows processes of autoimmune pathology, neutrophil recruitment, and immunity to extracellular pathogens, yellow color depicts DEGs, red color shows inhibitors, and sky-blue color represents genes that are part of the pathway, however, not differentially expressed. The species MAPKs includes MAPK3, MAPK9, MAPK10, MAPK11, and MAPK14. Chemokines includes CXCL1, CXCL2, CXCL8, and CCL20. The species Anti-microbial includes DEFB4A, DEFB4B, S100A7, S100A8, S100A9, and LCN2 genes. Tissue remodeling includes MMP1, MMP3, MMP9, and MMP13 genes. C1, C2, C3 and AP-1 are complexes of genes. C1 includes Hsp90 and Act1. C2 includes TAB2, TAB3 and TAK1 genes. AP-1 includes FOSL1 and JUN genes.
